CACNG5 (Homo sapiens): relations recorded in HumanCyc
The pairs below are inferred automatically from reactions and complexes. Any citations are for those, not for the pair itself.

CACNG5 catalyses a step that follows the step catalysed by SLC24A1; SLC8A3.
CACNG5 catalyses a step that precedes the step catalysed by SLC24A1; SLC8A3.
CACNG5 controls transport of the chemical calcium(2+).